Organism: Vibrio cholerae O395
Source: CollecTF

Repressed targets (2):
- VC0395_0512: site TCGATACCTT at NC_009456.1:566155-566164, Beta-gal reporter assay, DNAse footprinting, EMSA, PMID 21169492; site TCGGTAAACC at NC_009456.1:566199-566208, Beta-gal reporter assay, DNAse footprinting, EMSA, PMID 21169492; site CCGATAAAAA at NC_009456.1:566205-566214, Beta-gal reporter assay, DNAse footprinting, EMSA, PMID 21169492; site TTGATCAATT at NC_009456.1:566333-566342, Beta-gal reporter assay, DNAse footprinting, EMSA, PMID 21169492; site ATGATAAGTT at NC_009456.1:566430-566439, Beta-gal reporter assay, DNAse footprinting, EMSA, PMID 21169492
- VC0395_A0353: site GCGTTAAAAT at NC_009457.1:380911-380920, Beta-gal reporter assay, DNAse footprinting, EMSA, PMID 21169492; site GCATTAAATT at NC_009457.1:380930-380939, Beta-gal reporter assay, DNAse footprinting, EMSA, PMID 21169492; site TGAATAAGTT at NC_009457.1:380958-380967, Beta-gal reporter assay, DNAse footprinting, EMSA, PMID 21169492; site TCTGTCAATT at NC_009457.1:381073-381082, Beta-gal reporter assay, DNAse footprinting, EMSA, PMID 21169492; site TACATAAATA at NC_009457.1:381179-381188, Beta-gal reporter assay, DNAse footprinting, EMSA, PMID 21169492

Regulon: H-NS regulon
Regulator gene: Q9KSX6
